MNXR192915: reaction in the MetaNetX namespace

Reaction: (3beta,9beta)-4alpha-demethyl-4alpha-methylhydroxy-9,19-cyclolanost-3-ol + 2 a reduced b-type cytochrome + O2 = (3beta,9beta)-4alpha-demethyl-4alpha-formyl-9,19-cyclolanost-3-ol + 2 an oxidized b-type cytochrome + 2 H2O
Not balanced or not checked.
Compounds:
- (3beta,9beta)-4alpha-demethyl-4alpha-methylhydroxy-9,19-cyclolanost-3-ol (MNXM1132198; metacycM:CPD-22761), C30H52O2, charge 0, SMILES CC(C)CCC[C@@H](C)[C@H]1CC[C@@]2(C)[C@@H]3CC[C@H]4[C@](C)(CO)[C@@H](O)CC[C@@]45C[C@@]35CC[C@]12C
- a reduced b-type cytochrome (MNXM726611; metacycM:Cytochromes-B-Reduced), C34H30FeN4O4*, charge -2, SMILES [*][Fe-2]123N4C5=CC6=[N+]1C(=CC1=C(C=C)C(C)=C(C=C7C(C)=C(CCC(=O)[O-])C(=[N+]72)C=C4C(CCC(=O)[O-])=C5C)N13)C(C)=C6C=C
- O2 (MNXM735438; chebi:15379), O2, charge 0, SMILES O=O
- (3beta,9beta)-4alpha-demethyl-4alpha-formyl-9,19-cyclolanost-3-ol (MNXM1132199; metacycM:CPD-22762), C30H50O2, charge 0, SMILES CC(C)CCC[C@@H](C)[C@H]1CC[C@@]2(C)[C@@H]3CC[C@H]4[C@](C)(C=O)[C@@H](O)CC[C@@]45C[C@@]35CC[C@]12C
- an oxidized b-type cytochrome (MNXM726594; metacycM:Cytochromes-B-Oxidized), C34H30FeN4O4*, charge -1, SMILES [*][Fe-]123N4C5=CC6=[N+]1C(=CC1=C(C=C)C(C)=C(C=C7C(C)=C(CCC(=O)[O-])C(=[N+]72)C=C4C(CCC(=O)[O-])=C5C)N13)C(C)=C6C=C
- H2O (WATER; mnx:WATER), H2O, charge 0, SMILES [H]O[H]

The same reaction in each source database:
- MetaCyc RXN-21160: (3beta,9beta)-4alpha-demethyl-4alpha-methylhydroxy-9,19-cyclolanost-3-ol + 2 a ferrocytochrome b5 + dioxygen + 2 H+ => (3beta,9beta)-4alpha-demethyl-4alpha-formyl-9,19-cyclolanost-3-ol + 2 a ferricytochrome b5 + 2 H2O
